Curated lipid reactions of one Homo sapiens enzyme (SwissLipids):

- sphinganine + ATP => ADP + sphinganine 1-phosphate + H+ [RHEA:15466]
- ATP + sphing-4-enine => ADP + H+ + sphing-4-enine 1-phosphate [RHEA:35848]
- ATP + sphinga-4E,14Z-dienine => ADP + H+ + sphinga-4E,14Z-dienine-1-phosphate [RHEA:63957]
- 4-hydroxysphinganine + ATP => phytosphingosine 1-phosphate + H+ + ADP [RHEA:33564]

This is SPHK2 (Sphingosine kinase 2, Q9NRA0), Homo sapiens.